4-Hydroxyifosfamide (cpd16367) in ModelSEED biochemistry

formula C7H15Cl2N2O3P, charge 0, mass 276.0; SMILES O=P1(NCCCl)OCCC(O)N1CCCl; InChIKey JHUJMHKRHQPBRG-UHFFFAOYSA-N

KEGG C16553

Formed in:
- NADPH + O2 + H+ + Ifosfamide => H2O + NADP + 4-Hydroxyifosfamide (rxn11813, EC 1.14.14.1)
Consumed in:
- 4-Hydroxyifosfamide <=> Aldoifosfamide (rxn11816)
- 4-Hydroxyifosfamide <=> 2 H+ + 4-Ketoifosfamide (rxn11819)